Pathway: peptidoglycan recycling
Organism: Burkholderia pseudomallei (strain 1106a)

Class: Cell wall biogenesis

Member: Anhydro-N-acetylmuramic acid kinase, gene anmK (BURPS1106A_3408), UniProt A3NZ74, EC 2.7.1.170
  1,6-anhydro-N-acetyl-beta-muramate + ATP + H2O = N-acetyl-D-muramate 6-phosphate + ADP + H(+) [RHEA:24952]
  Function: Catalyzes the specific phosphorylation of 1,6-anhydro-N-acetylmuramic acid (anhMurNAc) with the simultaneous cleavage of the 1,6-anhydro ring, generating MurNAc-6-P. Is required for the utilization of anhMurNAc either imported from the medium or derived from its own cell wall murein, and thus plays a role in cell wall recycling.
  Evidence for the pathway: by sequence model
